Relations of Homo sapiens BSG in Comparative Toxicogenomics Database, through Pathway Commons
Pathway Commons computed the links between genes from records about chemicals. Many just mean that two genes share a chemical or a treatment in the cited papers.

BSG changes the state of IL18.
BSG controls expression of IL18; MMP9 [PMID 21956400].
BSG has its expression controlled by FGF2 [PMID 37664457]; IL18; NAT10 [PMID 35877022].
BSG has its state changed by OGA.
BSG is affected by (-)-cotinine [PMID 34009014]; 17beta-estradiol [PMID 15289156, 19167446]; 2-(2-amino-3-methoxyphenyl)chromen-4-one [PMID 18647594, 19561311]; 4,4'-sulfonyldiphenol [PMID 34186270]; Arsenic Trioxide [PMID 23232515]; Bisphenol B [PMID 34186270]; Delta(9)-tetrahydrocannabinol [PMID 27769052]; Enterolactone [PMID 19167446]; FR900359 [PMID 37730182]; Flavonoids analog [PMID 15465739]; GW 9662 [PMID 16860414, 17007354, 17055343]; N(6),N(6)-dimethyladenosine [PMID 36574092]; N6-(2-Hydroxyethyl)adenosine [PMID 36574092]; Resveratrol [PMID 17007354, 17055343, 18647594, 19561311]; SB 203580 [PMID 18647594]; acrolein [PMID 32699268, 32845096]; alpha-pinene [PMID 32699268]; amiodarone [PMID 19774075]; aristolochic acid A [PMID 33212167]; atrazine [PMID 18585445, 22378314]; benzatropine [PMID 34122009]; benzene [PMID 24993241]; benzo[a]pyrene [PMID 20106945, 21632981, 27901495]; bisphenol A [PMID 21786754, 30903817, 31601247, 32145629, 34186270]; bisphenol F [PMID 34186270].
BSG is affected by butan-1-ol [PMID 29432896]; caffeine [PMID 35688186]; cannabidiol [PMID 27769052]; carcinogenic agent [PMID 22269147]; carfilzomib [PMID 27769052]; chloropicrin [PMID 26352163]; clofibrate [PMID 16860414]; cobalt dichloride [PMID 19376846]; copper(II) oxide [PMID 25470785]; cordycepin [PMID 36574092]; coumarin [PMID 35688186]; coumestrol [PMID 19167446]; deguelin [PMID 33512557]; dibenziodolium [PMID 19561311]; doxorubicin [PMID 29803840]; enzyme inhibitor [PMID 23301498]; fulvestrant [PMID 31601247]; gold molecular entity [PMID 34973136]; isotretinoin [PMID 20436886]; ivermectin [PMID 32959892]; methotrexate [PMID 23146660, 25339124]; ozone [PMID 32699268, 32845096]; phorbol 13-acetate 12-myristate [PMID 16860414, 17055343, 18647594]; pioglitazone [PMID 16860414, 17007354, 17055343]; polyphenol [PMID 15465739].
BSG is affected by quercetin [PMID 21632981]; silicon dioxide [PMID 25895662]; sodium arsenite [PMID 24570342]; solasodine [PMID 28283413]; temozolomide [PMID 31758290]; thifluzamide [PMID 33512557]; trichostatin A [PMID 28542535]; tunicamycin [PMID 22378314]; urethane [PMID 28818685]; uridine 5'-monophosphate [PMID 36574092]; valproic acid [PMID 23179753, 25979313, 29154799]; volatile organic compound [PMID 32699268].
BSG is in a complex with PPIA.